Enzyme: SKP1
Organism: Homo sapiens
Modification: monoubiquitination
Protein name: S-phase kinase-associated protein 1

Substrates and sites (the sources may list a subunit or partner of the modifying enzyme):
- PLK1: Lys492 [SIGNOR; PMID 23455478]